degradation of pyrimidine ribonucleosides

Organism: Mus musculus
Source: MouseCyc (gene list; steps from MetaCyc)

Reactions in order:
1. H+ + H2O + cytidine => uridine + ammonium (EC 3.5.4.5; CYTIDEAM2-RXN)
2. phosphate + uridine => α-D-ribose-1-phosphate + uracil (EC 2.4.2.2, 2.4.2.3; URPHOS-RXN)

Genes (5): Cda, Aicda, Apobec1, Upp2, Upp1

Identifier: PWY0-1295
Pathway class: Pyrimidine Ribonucleoside Degradation
Part of: superpathway of pyrimidine ribonucleosides degradation
Linked pathways: uracil -> Uracil Degradation
Expected taxonomic range: Metazoa; Archaea; Bacteria
Key reactions: uridine phosphorylase
References: PMID 11782482, 16769123, 10354618, 7546322, 6323418, 16751, 16098809, 16540542, 3966913, 13535735, 35970, 7877593, 8650301, 6277907, 8155674

Summary (from the reference record of this pathway):
General Background

The predominant circulating pyrimidine in humans is uridine [PMID 8155674, 16769123]. Among different species, including man, its plasma level is strictly maintained at 3-5 μM, a concentration higher than that of other nucleosides [PMID 7877593]. Uridine, produced de novo in the liver and kedney, is circulated to other organs, where it serves as an important precursor of pyrimidine salvage pathways [PMID 35970, 6323418, 3966913, 8650301, 11782482].

Cells maintain uridine concentration by balancing its input, its salvage, and its catabolism.The main enzyme responsible for uridine catabolism is uridine phosphorylase.

About This Pathway

Uridine phosphorylase breaks down uridine to the free base uracil and to α-D-ribose-1-phosphate. Uracil is catabolized to β-alanine in a process considered to be restricted to the liver (see uracil degradation I (reductive)) [PMID 13535735, 10354618, 16098809], while α-D-ribose-1-phosphate is converted into 5-phospho-α-D-ribose 1-diphosphate (PRPP), which is used in the salvage synthesis of purine nucleotides [PMID 6277907, 7546322].

Since the phosphorylase is not capable of cleaving cytidine, this nucleoside must be deaminated to uridine before it can be used by the cell.

While the overall metabolic outcome of this pathway, the conversion of cytidine to uracil, is identical to that achieved by salvage pathways, as described in pyrimidine ribonucleosides salvage II and pyrimidine ribonucleosides salvage III, this pathway is known to function as a catabolic pathway.

Catabolic nucleoside degradation is also found in bacteria. The bacterium Escherichia coli can use both naturally occurring pyrimidine ribonucleosides ( cytidine and uridine) as total sources of carbon and energy. The amino nitrogen of cytidine (but not the ring-nitrogen of uracil) can serve as a total nitrogen source for Escherichia coli over its entire temperature range of growth. At room temperature, the ring nitrogen becomes available as a total nitrogen source via a uracil degradation pathway encoded by genes in the rut operon [PMID 16540542]. α-D-ribose-1-phosphate, after being converted to D-ribose 5-phosphate by phosphopentomutase, enters central metabolism through the nonoxidative branch of the pentose phosphate pathway.

Plants and yeast do not have uridine phosphorylase, and thus can not utilize this pathway.
